Reaction: FAD + 2-Methylbutanoyl-CoA <-> FADH2 + 2-Methylbut-2-enoyl-CoA (SABIO-RK)

Homo sapiens: isovaleryl-CoA dehydrogenase (EC 1.3.8.4), IVD (P26440). Source: Purification and properties of short chain acyl-CoA, medium chain acyl-CoA, and isovaleryl-CoA dehydrogenases from human liver (PMID 3597357).
  - 2-Methylbutanoyl-CoA + FAD => 2-Methylbut-2-enoyl-CoA + FADH2; tissue liver; activated by Phenazine methosulfate
Homo sapiens: medium-chain-acyl-CoA dehydrogenase (EC 1.3.8.7), ACADM (P11310). Source: Purification and properties of short chain acyl-CoA, medium chain acyl-CoA, and isovaleryl-CoA dehydrogenases from human liver (PMID 3597357).
  - FAD + 2-Methylbutanoyl-CoA => 2-Methylbut-2-enoyl-CoA + FADH2; tissue liver; activated by Phenazine methosulfate
Rattus norvegicus: With other acceptors (EC 1.3.99), Acadsb (P70584). Source: Separation and properties of five distinct acyl-CoA dehydrogenases from rat liver mitochondria. Identification of a new 2-methyl branched chain acyl-CoA dehydrogenase (PMID 6401712).
  - FAD + 2-Methylbutanoyl-CoA => FADH2 + 2-Methylbut-2-enoyl-CoA; tissue liver; activated by Phenazine methosulfate; pH 8, 32 °C; concentration(Phenazine methosulfate) 6e-05 to 0.003 M, Km(Phenazine methosulfate) 0.00048 M, concentration(FAD) 0.0001 M, concentration(2-Methylbutanoyl-CoA) 0.0001 M
  - 2-Methylbutanoyl-CoA + FAD => FADH2 + 2-Methylbut-2-enoyl-CoA; tissue liver; activated by Phenazine methosulfate; pH 8, 32 °C; concentration(2-Methylbutanoyl-CoA) 0.0001 M, concentration(Phenazine methosulfate) 0.0015 M, concentration(FAD) 0.001 to 0.02 M, Km(FAD) 5.1e-07 M
Rattus norvegicus: 2-methylacyl-CoA dehydrogenase (EC 1.3.99.12), Acadsb (P70584). Source: Purification and characterization of 2-methyl-branched chain acyl coenzyme A dehydrogenase, an enzyme involved in the isoleucine and valine metabolism, from rat liver mitochondria (PMID 6874697).
  - FAD + 2-Methylbutanoyl-CoA => FADH2 + 2-Methylbut-2-enoyl-CoA; tissue liver; rate law Competitive product inhibition; recombinant; pH 8, 32 °C; Km(2-Methylbutanoyl-CoA) 2e-05 M, concentration(2-Methylbutanoyl-CoA) 0.0001 M, Ki(2-Methylbut-2-enoyl-CoA) 7e-06 M, concentration(FAD) 0.0001 M, Vmax 3.667e-05 mol s^-1 g^-1